Reaction: Coproporphyrinogen I + Acceptor <=> Coproporphyrin I + Reduced acceptor + 6 H+
KEGG reaction R04973

[Equation]
Coproporphyrinogen I + Acceptor <=> Coproporphyrin I + Reduced acceptor + 6 H+

[Compounds]
Acceptor (C00028)
Reduced acceptor (C00030)
H+ (C00080, H)
Coproporphyrinogen I (C05768, C36H44N4O8)
Coproporphyrin I (C05769, C36H38N4O8)

[Substrate-product pairs]
Coproporphyrinogen I / Coproporphyrin I (RC00885)

[Pathways]
Porphyrin metabolism (map00860)
Metabolic pathways (map01100)
Biosynthesis of secondary metabolites (map01110)
